Kinase: GRK4 (G protein-coupled receptor kinase 4)
Species: Homo sapiens
Database: PhosphoSitePlus kinase-substrate dataset
Notation: residue and position, then seven residues on each side, with modifiable residues in lower case

Substrates (2):
- BDKRB2 (bradykinin receptor B2): S366 EPIQMENsMGTLRTs (in vivo); S375 GTLRTsIsVERQIHk (in vivo); S373 sMGTLRTsIsVERQI (in vivo)
- GRK4 (G protein-coupled receptor kinase 4): S10 LENIVANsLLLkARQ (in vitro); S430 MLLtKNPsKRLGCRG in Pkinase (in vitro); S419 KFSEDAKsICRMLLt in Pkinase (in vitro); S139 GLKEENPsKKAFEEC in RGS (in vitro); T426 sICRMLLtKNPsKRL in Pkinase (in vitro); S249 VQsRFVVsLAYAYEt in Pkinase (in vitro); S244 RILEKVQsRFVVsLA in Pkinase (in vitro); S485 VLDIEQFsVVKGIYL (in vitro); T256 sLAYAYEtKDALCLV in Pkinase (in vitro)
